Tetrahydrofolate interconversion in Yersinia pestis

Class: One-carbon metabolism

Member: Bifunctional protein FolD, gene folD (YPO2824), UniProt Q7CJY7, EC 1.5.1.5, 3.5.4.9
  (6R)-5,10-methylene-5,6,7,8-tetrahydrofolate + NADP(+) = (6R)-5,10-methenyltetrahydrofolate + NADPH [RHEA:22812]
  (6R)-5,10-methenyltetrahydrofolate + H2O = (6R)-10-formyltetrahydrofolate + H(+) [RHEA:23700]
  Evidence for the pathway: by sequence model
Member: Serine hydroxymethyltransferase, gene glyA (YPO2907), UniProt Q8ZCR1, EC 2.1.2.1
  (6R)-5,10-methylene-5,6,7,8-tetrahydrofolate + glycine + H2O = (6S)-5,6,7,8-tetrahydrofolate + L-serine [RHEA:15481]
  Cofactors: pyridoxal 5'-phosphate
  Location: Cytoplasm
  Function: Catalyzes the reversible interconversion of serine and glycine with tetrahydrofolate (THF) serving as the one-carbon carrier. This reaction serves as the major source of one-carbon groups required for the biosynthesis of purines, thymidylate, methionine, and other important biomolecules. Also exhibits THF-independent aldolase activity toward beta-hydroxyamino acids, producing glycine and aldehydes, via a retro-aldol mechanism.
  Evidence for the pathway: by sequence model
